Dopamine (made or released through DDC+SLC18A1)
Organism: Homo sapiens

Receptors in cell-cell communication lists:
DRD1 (Dopamine receptor D1): listed by CellPhoneDB v5; Signaling by Serotonin/Dopamine; ligand-receptor
DRD2 (Dopamine receptor D2): listed by CellPhoneDB v5; Signaling by Serotonin/Dopamine; ligand-receptor
DRD3 (Dopamine receptor D3): listed by CellPhoneDB v5; Signaling by Serotonin/Dopamine; ligand-receptor
DRD4 (Dopamine receptor D4): listed by CellPhoneDB v5; Signaling by Serotonin/Dopamine; ligand-receptor
DRD5 (Dopamine receptor D5): listed by CellPhoneDB v5; Signaling by Serotonin/Dopamine; ligand-receptor